HAUS augmin-like complex subunit 3
KEGG ortholog K16586
Symbol: HAUS3, AUG3

[Functional classification]
- KEGG Orthology (KO) > Brite Hierarchies > Protein families: genetic information processing > Chromosome and associated proteins
- Chromosome and associated proteins > Eukaryotic type > Centrosome formation proteins > Augmin complex

[Genes in model organisms]
- Homo sapiens (human): HAUS3
- Mus musculus (house mouse): Haus3
- Arabidopsis thaliana (thale cress): AUG3
- Rattus norvegicus (rat): Haus3
- Danio rerio (zebrafish): haus3
- Oryza sativa japonica (Japanese rice): 4340345, 4342590

[References]
- Uehara R et al. The augmin complex plays a critical role in spindle microtubule generation for mitotic progression and cytokinesis in human cells. Proc Natl Acad Sci U S A 106:6998-7003 (2009) doi:10.1073/pnas.0901587106
- Ching YH et al. High resolution mapping and positional cloning of ENU-induced mutations in the Rw region of mouse chromosome 5. BMC Genet 11:106 (2010) doi:10.1186/1471-2156-11-106
- Ho CM et al. Augmin plays a critical role in organizing the spindle and phragmoplast microtubule arrays in Arabidopsis. Plant Cell 23:2606-18 (2011) doi:10.1105/tpc.111.086892
